Curated chemical-gene interactions, Comparative Toxicogenomics Database
Organism: Rattus norvegicus

The compound results in decreased expression of mRNA:
- Ifng, Il10, Il12rb2, Il2, Il4, Tgfb1, Tnf (PMID 11562063)
- Aif1, Ccl5 (PMID 10688038)

The compound results in decreased expression of protein modified form:
- Mapk8, Mapk9, Rela (PMID 20302854)

The compound results in decreased expression of protein alternative form:
- Agt (PMID 15213268)

The compound results in increased expression of mRNA:
- Impdh2 (PMID 11145582)

Interactions in context:
- the compound inhibits the reaction [Mercuric Chloride results in increased expression of ADM protein] (PMID 15063164)
- [Quercetin co-treated with the compound] results in decreased expression of AIF1 mRNA (PMID 10688038)
- the compound inhibits the reaction [Streptozocin results in increased expression of CCL2 mRNA] (PMID 17624267)
- the compound inhibits the reaction [Streptozocin results in increased expression of CCL2 protein] (PMID 17624267)
- [Quercetin co-treated with the compound] results in decreased expression of CCL5 mRNA (PMID 10688038)
- the compound inhibits the reaction [Streptozocin results in increased expression of DES protein] (PMID 17624267)
- the compound inhibits the reaction [Streptozocin results in decreased expression of NPHS1 mRNA] (PMID 17624267)
- the compound inhibits the reaction [Streptozocin results in decreased expression of NPHS1 protein] (PMID 17624267)
- the compound inhibits the reaction [RAC1 protein results in increased abundance of Reactive Oxygen Species] (PMID 17950325)
- the compound inhibits the reaction [Mercuric Chloride results in increased expression of TNF mRNA] (PMID 11912253)
- the compound inhibits the reaction [Mercuric Chloride results in increased secretion of TNF protein] (PMID 11912253)

Effects on cell and tissue processes:
- Guanosine inhibits the reaction [the compound inhibits the reaction [[PDGFB protein binds to PDGFB protein] which results in increased cell population proliferation]], in Blood Vessels, Myocytes, Smooth Muscle, Cells, Cultured (PMID 17950325)
- Guanosine inhibits the reaction [the compound results in decreased cell population proliferation], in Mesangial Cells (PMID 10052478)
- the compound inhibits the reaction [lysophosphatidic acid results in increased cell population proliferation], in Mesangial Cells, Cells, Cultured (PMID 10052478)
- the compound inhibits the reaction [[PDGFB protein binds to PDGFB protein] which results in increased cell population proliferation], in Blood Vessels, Myocytes, Smooth Muscle, Cells, Cultured (PMID 17950325)
- the compound results in decreased cell population proliferation, in T-Lymphocytes (PMID 12414515)
- the compound results in decreased cell population proliferation, in Mesangial Cells, Cells, Cultured (PMID 10052478)
- the compound results in decreased cell population proliferation, in B-Lymphocytes (PMID 12414515)
- the compound results in decreased cell population proliferation, in Aorta, Connective Tissue (PMID 8665154)
- the compound results in decreased cell population proliferation, in Aorta, Myocytes, Smooth Muscle (PMID 8665154)
- the compound inhibits the reaction [[AGT co-treated with Sodium Chloride, Dietary] results in increased regulation of blood pressure], in Cardiovascular System (PMID 16868307)
- the compound inhibits the reaction [[AGT co-treated with Sodium Chloride, Dietary] results in increased vasoconstriction], in Kidney Cortex (PMID 16868307)

Compound: Mycophenolic Acid (MeSH D009173)
